Dinoprostone
Felis catus, Comparative Toxicogenomics Database, MeSH D015232

Interactions in context:
- PGR protein promotes the reaction [Progesterone results in increased abundance of Dinoprostone] (PMID 20334988)
